SynGO synapse annotation of Agap1
GO-CAM causal activity model. Organism: Rattus norvegicus.
Rationale: Figure 7a,b: Pyramidal neurons that overexpressed WT AGAP1 had significantly lower dendritic spine density, with an average 40% reduction. On the other hand, siRNA-mediated AGAP1 knockdown caused a change in spine density that did not reach statistical significance. Figure 7c,d: Spine length and neck size were significantly increased by either up or down regulation of AGAP1. Both siRNA-mediated AGAP1 knockdown and AGAP1 overexpression altered the proportions of spine types from predominately mushroom spines to primarily immature spines (Figure 7D). The proportion of thin spines increased to ~60% after AGAP knockdown. "These data demonstrate that AGAP1 levels modulate both dendritic spine density and the proportion of morphological spine types in hippocampal pyramidal neurons.". Experimental description: "Hippocampal neurons were cultured form embryonic day (E) 18 Sprague-Dawley rat embryos dissected from pregnant rats"

Annotated activities:
1. activity of Agap1 [PMID 27713690]
   part of: regulation of modification of postsynaptic structure [PMID 27713690]

Gene products: Agap1